Organism: Mus musculus
Source: TRRUST v2
Content: regulatory links found by sentence-based text mining and checked by hand

Activated targets (1):
- Bik (BCL2-interacting killer): PMID 19219069

Transcription factor: Tef (thyrotroph embryonic factor)
